receptor
Organism: Homo sapiens
Source: EMBRACE, functional category of intercellular communication

Members (365):
, ACKR2, ACKR3, ACKR4, ACVR1, ACVR1B, ACVR1C, ACVR2A, ACVR2B, ACVRL1, ADCY1, ADCY8, ADCY9, ADIPOR1, ADIPOR2, ADORA1, ADORA2B, ADRA2A, ADRA2B, ADRB2, ALK, AMHR2, APCDD1, APLNR, ASGR1, ASGR2, ASIC3, ATP6AP2, ATRN, AVPR1A, AVPR2, AXL, BAMBI, BCAM, BDKRB2, BMPR1A, BMPR1B, BMPR2, C3AR1, C5AR1, C5AR2, CALCR, CALCRL, CCKAR, CCKBR, CCR10, CCR4, CCR8, CCR9, CCRL2
CD109, CD180, CD247, CD36, CD3G, CD4, CD40, CD46, CD5, CD53, CD63, CD72, CD74, CD79A, CD81, CD93, CDH10, CDH2, CDON, CHRM1, CHRM3, CHRNA4, CMKLR1, CMKLR2, CNR1, CNTFR, CNTN1, CNTNAP1, CRHR1, CRHR2, CRLF1, CSF1R, CSF3R, CSPG4, CX3CR1, CXCR3, CXCR6, DCBLD2, DCC, DDR1, DDR2, DPP4, DRD2, DRD4, EDA2R, EDAR, EDNRA, EDNRB, EGFR, EPHA1
EPHA2, EPHA4, EPHA7, EPHA8, EPHB1, EPHB2, EPHB3, EPHB4, EPOR, ERBB2, ERBB3, ERBB4, F2R, F2RL2, F2RL3, FAS, FCER1A, FGFR1, FGFRL1, FLT4, FPR1, FXYD6, FZD1, FZD10, FZD2, FZD3, FZD4, FZD5, FZD6, FZD7, FZD8, FZD9, GABBR2, GALR1, GALR2, GFRA1, GFRA2, GFRA4, GHSR, GIPR, GLP2R, GP1BA, GP9, GPC1, GPC4, GPC5, GPIHBP1, GPR151, GPR162, GPR37
GPR37L1, GPR75, GRIN2C, GRIN2D, GRM1, GRM5, GUCY2C, HCRTR2, HHIP, HJV, HMMR, HTR2A, HTR2C, HTR6, IGF2R, IL10RA, IL12RB1, IL13RA1, IL15RA, IL17RA, IL17RB, IL17RC, IL18R1, IL18RAP, IL1R1, IL1R2, IL1RAP, IL1RL2, IL27RA, IL2RA, IL31RA, IL4R, IL6ST, IL7R, INSR, ITGA1, ITGA2, ITGA2B, ITGA3, ITGA5, ITGA6, ITGA8, ITGA9, ITGAE, ITGAL, ITGAV, ITGB1, ITGB3, ITGB7, ITGB8
KCNJ10, KDR, KIT, KLB, KLRD1, KLRG1, KREMEN1, KREMEN2, LDLR, LEPR, LGR4, LGR5, LHCGR, LIFR, LINGO1, LPAR1, LPAR2, LPAR4, LRP11, LRP4, LRP5, LRP8, LRRC4, LRRC4C, LSR, LTBR, LYVE1, MAGED1, MAS1, MC4R, MCAM, MCHR1, MERTK, MPL, MRC2, NCSTN, NECTIN2, NEO1, NGFR, NMBR, NOTCH1, NOTCH3, NOTCH4, NPR1, NPR2, NPR3, NPY1R, NPY2R, NPY5R, NRCAM
NRP1, NRP2, NRSN1, NRXN1, NRXN2, NTRK1, NTRK2, NTRK3, NTSR1, NTSR2, OGFR, OLR1, OPRD1, OPRK1, OPRL1, OPRM1, OXTR, P2RX7, P2RY12, P2RY14, PDGFRA, PDGFRB, PECAM1, PGAP6, PLA2R1, PLAUR, PLGRKT, PLXNA1, PLXNA2, PLXNA3, PLXNA4, PLXNB1, PLXNB2, PLXNB3, PLXNC1, PLXND1, PROCR, PROKR2, PTCH1, PTCH2, PTGDR, PTGDR2, PTGIR, PTH1R, PTH2R, PTPRB, PTPRD, PTPRF, PTPRS, PTPRU
PTPRZ1, RAMP1, RAMP2, RET, RHBDL2, ROBO3, ROR1, ROR2, RTN4R, RTN4RL1, RXFP2, RXFP3, RXFP4, RYK, S1PR1, S1PR3, S1PR4, S1PR5, SCARB1, SCARF1, SDC1, SDC2, SDC3, SELL, SLC45A3, SMO, SSTR1, SSTR2, SSTR3, TACR1, TACR3, TBXA2R, TFRC, TGFBR1, TGFBR2, THBD, TIE1, TLR1, TLR4, TLR9, TNFRSF11A, TNFRSF11B, TNFRSF12A, TNFRSF13B, TNFRSF13C, TNFRSF14, TNFRSF17, TNFRSF18, TNFRSF19, TNFRSF1A
TNFRSF1B, TNFRSF21, TNFRSF8, TNFRSF9, TREM2, TRHR, TSHR, TSPAN1, TYRO3, UNC5B, UNC5C, VANGL1, VIPR1, VIPR2, VLDLR